Low affinity sodium-glucose cotransporter (gene SLC5A4, UniProt Q9NY91, HMDBP02541, locus 22q12.3); also called Na(+)/glucose cotransporter 3, Sodium/glucose cotransporter 3, Solute carrier family 5 member 4

Organism: Homo sapiens
Location: Membrane; Multi-pass membrane protein
General function: Involved in transporter activity
Specific function: Sodium-dependent glucose transporter (By similarity).
Domains: SSF (PF00474)

Associated metabolites:
Sodium

Gene Ontology:
Biological process: carbohydrate transport; sodium ion transport
Cellular component: integral to membrane
Component: cell part; membrane
Function: transporter activity
Molecular function: symporter activity
Process: establishment of localization; transport; transmembrane transport

References:
PMID 10591208